# Prilocaine Action Pathway (SMP0000401, PW000407)

Organism: Homo sapiens
Category: Metabolite Pathway / Drug Action

## Description
Prilocaine exerts its local anaesthetic effect by blocking voltage-gated sodium channels in peripheral neurons. Prilocaine diffuses across the neuronal plasma membrane in its uncharged base form. Once inside the cytoplasm, it is protonated and this protonated form enters and blocks the pore of the voltage-gated sodium channel from the cytoplasmic side. For this to happen, the sodium channel must first become active so that so that gating mechanism is in the open state. Therefore prilocaine preferentially inhibits neurons that are actively firing.

## Steps
1. Transport: Potassium [Cytoplasm] => Potassium [Extracellular Space]; transporter: Nicotinic Acetylcholine Receptor (CHRNB2, CHRNA4), Voltage Gated Potassium Channel (KCND2, KCNIP2)
2. Transport: Sodium [Extracellular Space] => Sodium [Cytoplasm]; transporter: Sodium channel (SCN10A, SCN1B), Nicotinic Acetylcholine Receptor (CHRNB2, CHRNA4)
3. Transport: Calcium [Extracellular Space] => Calcium [Cytoplasm]; transporter: L type Calcium channel (CACNA2D2, CACNB1, CACNA1A), Nicotinic Acetylcholine Receptor (CHRNB2, CHRNA4), Glutamate receptor ionotropic (GRIN3A, GRIN2A, GRIN1)
4. Transport: Norepinephrine => Norepinephrine [Extracellular Space]
5. Transport: Sodium [Extracellular Space] + Norepinephrine [Extracellular Space] => Norepinephrine + Sodium; transporter: Sodium-dependent noradrenaline transporter (SLC6A2)
6. Transport: Serotonin => Serotonin [Extracellular Space]
7. Transport: Sodium [Extracellular Space] + Serotonin [Extracellular Space] => Serotonin + Sodium; transporter: Sodium-dependent serotonin transporter (SLC6A4)
8. Transport: Sodium [Extracellular Space] + Dopamine [Extracellular Space] => Dopamine + Sodium; transporter: Sodium-dependent dopamine transporter (SLC6A3)
9. Transport: Dopamine => Dopamine [Extracellular Space]
10. Adenosine triphosphate [Neuron, Cytoplasm] + Water [Neuron, Cytoplasm] + 3 Sodium [Neuron, Cytoplasm] + 2 Potassium [Neuron, Extracellular Space] => Adenosine diphosphate [Neuron, Cytoplasm] + Phosphate [Neuron, Cytoplasm] + 3 Sodium [Neuron, Extracellular Space] + 2 Potassium [Neuron, Cytoplasm]; catalyst: Sodium/potassium ATPase (ATP1A3, ATP1A2, FXYD2, ATP1B3, ATP1A4, ATP1B2, ATP1B1, ATP1A1) in Cell Membrane; EC 3.6.3.9
11. Pro-opiomelanocortin (POMC) => Beta-endorphin (POMC); catalyst: Neuroendocrine convertase 2 (PCSK2); EC 3.4.21.94
12. Transport: Beta-endorphin (POMC) => Beta-endorphin (POMC) [Extracellular Space]

## Regulation
Activation (+): Norepinephrine activation of Alpha-1A adrenergic receptor; Alpha-1A adrenergic receptor (ADRA1A) [Cell Membrane]; Norepinephrine [Extracellular Space]
Activation (+): Dopamine activation of dopamine receptor; Dopamine [Extracellular Space]; D(1A) dopamine receptor (DRD1) [Cell Membrane]
Inhibition (-): Prilocaine inhibition of sodium channel; Sodium channel (SCN1B, SCN10A) [Cell Membrane]; Prilocaine
Activation (+): Beta-Endorphin activation of Mu-Type Receptor; Beta-endorphin (POMC) [Extracellular Space]; Mu-type opioid receptor (OPRM1) [Cell Membrane]
Activation (+): Serotonin activate of 5-hydroxytryptamine receptor 1A; 5-hydroxytryptamine receptor 1A (HTR1A) [Cell Membrane]; Serotonin [Extracellular Space]

## Linked pathways
Prilocaine inhibition of sodium channel; Beta-Endorphin activation of Mu-Type Receptor; Serotonin activate of 5-hydroxytryptamine receptor 1A; Norepinephrine activation of Alpha-1A adrenergic receptor; Dopamine activation of dopamine receptor

## Proteins
Sodium/potassium-transporting ATPase subunit alpha-3 (ATP1A3, P13637); Alpha-1A adrenergic receptor (ADRA1A, P35348); Glutamate [NMDA] receptor subunit 3A (GRIN3A, Q8TCU5); Sodium channel subunit beta-1 (SCN1B, Q07699); ATPase, (Na+)/K+ transporting, beta 4 polypeptide (B7ZKV8); Beta-endorphin (POMC, P01203); Sodium channel protein type 10 subunit alpha (SCN10A, Q9Y5Y9); Sodium/potassium-transporting ATPase subunit gamma (FXYD2, P54710); Sodium/potassium-transporting ATPase subunit beta-3 (ATP1B3, P54709); Sodium-dependent noradrenaline transporter (SLC6A2, P23975); Neuroendocrine convertase 2 (PCSK2, P16519); Neuronal acetylcholine receptor subunit alpha-4 (CHRNA4, P43681); Pro-opiomelanocortin (POMC, P01189); D(1A) dopamine receptor (DRD1, P21728); Neuronal acetylcholine receptor subunit beta-2 (CHRNB2, P17787); Sodium-dependent serotonin transporter (SLC6A4, P31645); Sodium/potassium-transporting ATPase subunit beta-1 (ATP1B1, P05026); Sodium/potassium-transporting ATPase subunit beta-2 (ATP1B2, P14415); Sodium/potassium-transporting ATPase subunit alpha-4 (ATP1A4, Q13733); Sodium/potassium-transporting ATPase subunit alpha-1 (ATP1A1, P05023); Voltage-dependent calcium channel subunit alpha-2/delta-2 (CACNA2D2, Q9NY47); Sodium-dependent dopamine transporter (SLC6A3, Q01959); Voltage-dependent P/Q-type calcium channel subunit alpha-1A (CACNA1A, O00555); Mu-type opioid receptor (OPRM1, P35372); Glutamate [NMDA] receptor subunit zeta-1 (GRIN1, Q05586); 5-hydroxytryptamine receptor 1A (HTR1A, P08908); Voltage-dependent L-type calcium channel subunit beta-1 (CACNB1, Q02641); Kv channel-interacting protein 2 (KCNIP2, Q9NS61); Glutamate [NMDA] receptor subunit epsilon-1 (GRIN2A, Q12879); Potassium voltage-gated channel subfamily D member 2 (KCND2, Q9NZV8); Sodium/potassium-transporting ATPase subunit alpha-2 (ATP1A2, P50993)

## Metabolites
Adenosine diphosphate; Adenosine triphosphate; Calcium; Dopamine; Norepinephrine; Phosphate; Potassium; Prilocaine; Serotonin; Sodium; Water

## References
PMID 19465198, PMID 8646465, PMID 9839820, PMID 16641997, PMID 21248752, PMID 7851891, PMID 19710327, PMID 29992740, PMID 11176968, PMID 10049321, PMID 8898206, PMID 1385409, PMID 1309651, PMID 7916667, PMID 9880589, PMID 10766861, PMID 10762351, PMID 9843794